Organism: Homo sapiens

Ligands in cell-cell communication lists:
IL7 (Interleukin-7): listed by CellChatDB v2, CellPhoneDB v5, ICELLNET v2; IL2 signalling; secreted signaling; KEGG: hsa04060; Signaling by Interleukin; ligand-receptor; Cytokine: type 1; PMID 15546386

Receptor: IL7R+IL2RG